Organism: Homo sapiens
Source: PhosphoSitePlus regulatory sites

Modified sites with a known effect (3):
- S272 phosphorylation: CSLERQLsLEQEVQQ | domain Lipoxygenase | function: intracellular localization; enzymatic activity, induced | PMID 11844797; 12670876; 16165096; 18978352; 26173130; 28257804
- S524 phosphorylation: GMRGRKSsGFPKSVK | domain Lipoxygenase | function: intracellular localization; enzymatic activity, inhibited | PMID 15280375; 16230355; 26173130; 28257804
- S664 phosphorylation: QLPYYYLsPDRIPNS | function: enzymatic activity, induced | PMID 12670876; 36682398

Protein: ALOX5 (arachidonate 5-lipoxygenase)
Protein type: EC 1.13.11.34; Lipid Metabolism - arachidonic acid; Lipid Metabolism - linoleic acid; Nuclear envelope; Oxidoreductase
UniProt: P09917
